A KEGG ortholog group

The ortholog described above: Kyanoviridae restriction endonuclease II
KEGG ortholog K27517
